EC 3.2.1.1: alpha-amylase (BRENDA) (part 8 of 48)

Substrates and products (continued):
- maltohexaose + H2O -> ? (product: maltose + maltotetraose or maltotriose); Struthio camelus [Oosthuizen 1994]
- maltohexaose + H2O -> D-glucose + maltose + maltotriose; Fusicoccum sp. [Champreda 2007]
- maltohexaose + H2O -> maltopentaose + maltotetraose + maltotriose + maltose (45% of activity with potato starch); Thermomyces lanuginosus [Petrova 2000]
- maltohexaose + H2O -> maltose + ?; Corallococcus sp. EGB [Zhou 2018]
- maltohexaose + H2O -> maltotetraose + maltotriose + maltose + D-glucose (product: identified by thin-layer-chromatography); Hordeum vulgare [Yuk 2008]
- maltooctaose + H2O -> ?; Bacillus sp. (in: Bacteria) [Igarashi 1998]
- maltooligosaccharide + H2O -> ? (the enzyme shows a liquefying activity, hydrolyzing maltooligosaccharides, amylopectin, and starch to produce mainly maltose (G2) to maltoheptaose (G7)); Thermococcus onnurineus [Lim 2007]
- maltooligosaccharides + H2O -> maltohexaose + maltopentaose + maltotetraose + maltotriose + maltose (11% of activity with potato starch); Thermomyces lanuginosus [Petrova 2000]
- maltooligosaccharides + H2O -> maltotriose + maltotetraose (alpha-amylase activity; product: main products); Pyrococcus furiosus [Yang 2004]
- maltopentaose + H2O -> ?; Moesziomyces antarcticus, Fusidium sp., Fusidium sp. BX-1, Pisum sativum, Bacillus subtilis, Aspergillus awamori, Aspergillus awamori KT-11, Hyphopichia burtonii, Hyphopichia burtonii 15-1 [De Mot 1987, Ohno 1992, Beers 1990, Hayashida 1988, Anindyawati 1998, Kato 2007]
- maltopentaose + H2O -> ? (isozymes AI-1 and AI-2, and AII, low activity); Meretrix lusoria [Tsao 2004]
- maltopentaose + H2O -> ? (no activity); Bacillus sp. (in: Bacteria) [Igarashi 1998]
- maltopentaose + H2O -> ? (product: glucose + maltose + maltotriose + a slight amount of maltotetraose); Pseudomonas sp. [Kato 1975]
- maltopentaose + H2O -> ? (product: maltose + maltotriose); Struthio camelus [Oosthuizen 1994]
- maltopentaose + H2O -> D-glucose + maltose + ?; Paenibacillus sp. SSG-1 [Xu 2018]
- maltopentaose + H2O -> glucose + maltose + maltotriose; Fusicoccum sp. [Champreda 2007]
- maltopentaose + H2O -> malto-oligomers + maltose (preferred substrate); Bacillus amyloliquefaciens [Demirkan 2005]
- maltopentaose + H2O -> maltose + ?; Ruminococcus bromii [Jung 2019]
- maltopentaose + H2O -> maltose + maltotriose; uncultured organism [Vester 2015]
- maltopentaose + H2O -> maltotetraose + maltotriose + maltose (26% of activity with potato starch); Thermomyces lanuginosus [Petrova 2000]
- maltopentaose + H2O -> maltotetraose + maltotriose + maltose + D-glucose (product: identified by thin-layer-chromatography); Hordeum vulgare [Yuk 2008]
- maltopentaose + H2O -> maltotriose + maltose (product: major products); Homo sapiens [Rydberg 2002]
- maltopentaose + H2O -> maltotriose + maltose + D-glucose; Ruminococcus bromii [Jung 2019]
- maltopentaoside + H2O -> ? (all mutants possess the ability to hydrolyze pentasaccharide substrates and generate a similar product profile like the wild-type enzyme. The three mutants W203A, W284A, HSAmy-ar generate less products. They require higher enzyme concentration (600 nM vs. 60 nM for HSAmy and the other mutants) and more time (5 min vs. 2 min) 25°C, pH 6.9); Homo sapiens [Ragunath 2008]
- maltose + H2O -> 2 D-glucose; Mycothermus thermophilus, Paenibacillus sp. SSG-1 [Aquino 2003b, Xu 2018]
- maltose + H2O -> 2 D-glucose (18% of the activity with starch); Vigna radiata [Tripathi 2007]
- maltose + H2O -> 2 D-glucose (weak activity); Hyphopichia burtonii [Kato 2007]
- maltose + H2O -> ?; Struthio camelus [Oosthuizen 1994]
- maltose + H2O -> D-glucose + ? (assat at 37°C); Dermatophagoides farinae, Tyroborus lini, Tyrophagus putrescentiae, Aleuroglyphus ovatus, Acarus siro, Chortoglyphus arcuatus, Carpoglyphus lactis, Caloglyphus redickorzevi, Lepidoglyphus destructor [Erban 2009]
- maltose + H2O -> D-glucose + D-glucose; Sus scrofa [Hou 2008]
- maltosyl fluoride + H2O -> maltose + fluoride; Homo sapiens [Li 2005]
- maltotetraose + H2O -> 2 maltose; Arthrobacter agilis, Arthrobacter agilis PAMC 27388, Ruminococcus bromii, Ruminococcus bromii ATCC 27255 [Kim 2017, Jung 2019]
- maltotetraose + H2O -> 2 maltose (product: weak activity); uncultured organism [Vester 2015]
- maltotetraose + H2O -> ?; Fusidium sp., Fusidium sp. BX-1, Pisum sativum, Aspergillus awamori, Aspergillus awamori KT-11, Struthio camelus, Hyphopichia burtonii, Hyphopichia burtonii 15-1, Bacillus amyloliquefaciens, Bacillus amyloliquefaciens MTCC 610 [Ohno 1992, Beers 1990, Anindyawati 1998, Oosthuizen 1994, Kato 2007, Priyadharshini 2010a]
- maltotetraose + H2O -> ? (isozymes AI-1 and AI-2, and AII, low activity); Meretrix lusoria [Tsao 2004]
- maltotetraose + H2O -> ? (no activity); Bacillus sp. (in: Bacteria) [Igarashi 1998]
- maltotetraose + H2O -> ? (product: glucose + maltose + maltotriose); Pseudomonas sp. [Kato 1975]
- maltotetraose + H2O -> ? (product: maltose + maltose); Homo sapiens, Ruminobacter amylophilus, Ruminobacter amylophilus 70 [Pierre 1984, McWethy 1977]
- maltotetraose + H2O -> ? (product: maltose with some glucose and maltotriose); Aspergillus oryzae [Chang 1995]
- maltotetraose + H2O -> glucose + maltose + maltotriose; Fusicoccum sp. [Champreda 2007]
- maltotetraose + H2O -> maltose + ?; Corallococcus sp. EGB, Ruminococcus bromii [Zhou 2018, Jung 2019]
- maltotetraose + H2O -> maltotriose + maltose (46% of activity with potato starch); Thermomyces lanuginosus [Petrova 2000]
- maltotetraose + H2O -> maltotriose + maltose (product: identified by thin-layer-chromatography); Hordeum vulgare [Yuk 2008]
- maltotriose + H2O -> ? (low activity); Hyphopichia burtonii [Kato 2007]
- maltotriose + H2O -> ? (lower activity with isozyme AII, no activity with isozymes AI-1 and AI-2); Meretrix lusoria [Tsao 2004]
- maltotriose + H2O -> ? (very low activity); Pyrococcus furiosus [Yang 2004]
- maltotriose + H2O -> D-glucose + maltose; Paenibacillus sp. SSG-1 [Xu 2018]
- maltotriose + H2O -> maltose + ?; Ruminococcus bromii [Jung 2019]
- maltotriose + H2O -> maltose + ? (no activity against isomaltotriose (alpha-glucosyl-(1->6)-alpha-glucosyl-(1->6)-glucose)); Corallococcus sp. EGB [Zhou 2018]
- maltotriose + H2O -> maltose + D-glucose; Moesziomyces antarcticus, Bacillus subtilis, Bacillus subtilis 65, Thermoactinomyces vulgaris, Pseudomonas sp., Pseudomonas sp. MS1, Pyrococcus furiosus, Bacillus sp. (in: Bacteria), Bacillus sp. (in: Bacteria) IMD 434, Aspergillus oryzae, Struthio camelus, Fusicoccum sp., Fusicoccum sp. BCC4124, Arthrobacter agilis, Arthrobacter agilis PAMC 27388, Ruminococcus bromii, Ruminococcus bromii ATCC 27255 [De Mot 1987, Hayashida 1988, Sakano 1983, Kato 1975, Laderman 1993, Hamilton 1999, Chang 1995, Oosthuizen 1994, Champreda 2007, Kim 2017, Jung 2019]
- maltotriose + H2O -> maltose + D-glucose (6% of activity with potato starch); Thermomyces lanuginosus [Petrova 2000]
- maltotriose + H2O -> maltose + D-glucose (hydrolysis of alpha-1,4-glucosidic linkages); Thermotoga maritima, Thermotoga maritima MSB8 / DSM 3109 / ATCC 43589 [Ballschmiter 2006]
- maltotriose + H2O -> maltose + D-glucose (no activity); Bacillus sp. (in: Bacteria), Bacillus sp. (in: Bacteria) KSM-1378, Thermomyces lanuginosus [Igarashi 1998, Jensen 1992]
- maltotriose + H2O -> maltose + D-glucose (product: identified by thin-layer-chromatography); Hordeum vulgare [Yuk 2008]
- maltotriose <=> maltose + glucose + maltotetraose + maltopentaose + maltohexaose (the final optimum also mirrors the reverse reaction); Pyrococcus furiosus [Laderman 1993]
- mung bean starch + H2O -> ?; uncultured bacterium [Peng 2018]
- p-nitrophenyl alpha-D-maltoside + H2O -> p-nitrophenol + maltose; Bacillus subtilis, Alicyclobacillus acidocaldarius, Alicyclobacillus acidocaldarius A-2, Bacillus sp. (in: Bacteria) [Hayashida 1988, Kanno 1986, Hamilton 1999]
- p-nitrophenyl maltoheptaoside + H2O -> ? (a maximum of substrate cleavage was identified at 152 MPa and 64°C, yielding approximately 25% higher substrate conversion after 30 min, as compared to the maximum at ambient pressure and 59°C); Hordeum vulgare [Buckow 2007]
- p-nitrophenyl-alpha-D-maltopentaoside + H2O -> (not stated); Leishmania major [Jacobson 2001]
- p-nitrophenyl-alpha-D-maltopentaoside + H2O -> ?; Leishmania major, Bacillus licheniformis [Jacoboson 2001, Conrad 1995]
- p-nitrophenyl-alpha-D-maltopentaoside + H2O -> ? (good substrate); Bacillus amyloliquefaciens [Conrad 1995]
- p-nitrophenyl-alpha-D-maltopentaoside + H2O -> ? (poor substrate); Bacillus amyloliquefaciens [Conrad 1995]
- p-nitrophenyldi[alpha-D-glucopyranosyl(1-4)]-alpha-D-glucopyranoside + H2O -> p-nitrophenol + p-nitrophenyl-alpha-D-glucopyranoside + p-nitrophenyldi[alpha-D-glucopyranosyl(1-4)]-alpha-D-glucopyranoside + p-nitrophenyltri[alpha-D-glucopyranosyl(1-4)]-alpha-D-glucopyranoside (product: intestine alpha-amylase); Ascaris suum [Zoltowska 2001]
- p-nitrophenyldi[alpha-D-glucopyranosyl(1-4)]-alpha-D-glucopyranoside + H2O -> p-nitrophenyl-alpha-D-glucopyranoside + p-nitrophenyldi[alpha-D-glucopyranosyl(1-4)]-alpha-D-glucopyranoside + p-nitrophenyltri[alpha-D-glucopyranosyl(1-4)]-alpha-D-glucopyranoside (product: muscle alpha-amylase); Ascaris suum [Zoltowska 2001]
- p-nitrophenylhexa[alpha-D-glucopyranosyl(1-4)]-alpha-D-glucopyranoside + H2O -> ?; Homo sapiens [Ramasubbu 2004]
- p-nitrophenylhexa[alpha-D-glucopyranosyl(1-4)]-alpha-D-glucopyranoside + H2O -> p-nitrophenol + p-nitrophenyl-alpha-D-glucopyranoside + p-nitrophenyldi[alpha-D-glucopyranosyl(1-4)]-alpha-D-glucopyranoside + p-nitrophenyltri[alpha-D-glucopyranosyl(1-4)]-alpha-D-glucopyranoside + p-nitrophenyltetra[alpha-D-glucopyranosyl(1-4)]-alpha-D-glucopyranoside (product: intestine and muscle alpha-amylase); Ascaris suum [Zoltowska 2001]
- p-nitrophenylhexa[alpha-D-glucopyranosyl(1-4)]-alpha-D-glucopyranoside + H2O -> p-nitrophenyl-alpha-D-glucopyranoside + D-glucose + ? (product: predominant product, no p-nitrophenol detected); Vigna angularis [Mar 2003]
- p-nitrophenylhexa[alpha-D-glucopyranosyl(1-4)]-alpha-D-glucopyranoside + H2O -> p-nitrophenyl-alpha-D-glucopyranoside + p-nitrophenyldi[alpha-D-glucopyranosyl(1-4)]-alpha-D-glucopyranoside + p-nitrophenyltri[alpha-D-glucopyranosyl(1-4)]-alpha-D-glucopyranoside + p-nitrophenyltetra[alpha-D-glucopyranosyl(1-4)]-alpha-D-glucopyranoside (product: muscle alpha-amylase); Ascaris suum [Zoltowska 2001]
- p-nitrophenylpenta[alpha-D-glucopyranosyl(1-4)]-alpha-D-galactopyranoside -> ?; Mus musculus [Kato 2001]
- pea raw starch + H2O -> ?; Geobacillus sp. 4j [Jiang 2015]
- pea starch + H2O -> ?; uncultured bacterium [Peng 2018]
- potato raw starch + H2O -> ?; Geobacillus sp. 4j [Jiang 2015]
- potato starch + H2O -> ?; Bacillus licheniformis, uncultured bacterium [Tee 2009, Peng 2018]
- potato starch + H2O -> ? (1% w/v potato starch); Haloterrigena turkmenica, Haloterrigena turkmenica ATCC 51198, Haloterrigena turkmenica NCIMB 13204, Haloterrigena turkmenica DSM 5511, Haloterrigena turkmenica VKM B-1734 [Santorelli 2016]
- potato starch + H2O -> ? (60% activity compared to soluble starch); Aspergillus oryzae [Bhanja Dey 2015]
- potato starch + H2O -> ? (95% relative enzyme activity compared to reaction with soluble starch as substrate, pH 5.0, 50°C); Bacillus amyloliquefaciens [Gangadharan 2009]
- potato starch + H2O -> malto-oligosaccharides; Geobacillus sp., Geobacillus sp. LH8 [Mollania 2010]
- potato starch + H2O -> maltohexaose + maltopentaose + maltotriose (100% activity; product: major end-products of starch hydrolysis); Bacillus mojavensis [Hmidet 2010]
- potato starch + H2O -> maltose + maltotriose (50.1% activity compared to soluble starch); Thermomyces dupontii [Wang 2019]
- potato starch + H2O -> maltose + maltotriose + maltotetraose (0.5% starch solution); Geobacillus thermoleovorans, Bacillus acidicola, Geobacillus thermoleovorans NP-54, Geobacillus thermoleovorans MTCC 4220 [Parashar 2016]
- pullulan + H2O -> ?; Hyphopichia burtonii, Hyphopichia burtonii 15-1, Saccharomycopsis fibuligera, Saccharomycopsis fibuligera KZ [Kato 2007, Hostinova 2010]
- pullulan + H2O -> ? (14.2% activity compared to soluble starch); Thermomyces dupontii, Thermomyces dupontii L18 [Wang 2019]
- pullulan + H2O -> ? (2.5% relative activity compared to amylose as substrate, pH 8.0. 65°C); Halothermothrix orenii [Tan 2008]
- pullulan + H2O -> ? (41.1% of the activity with soluble starch); Geobacillus thermoleovorans, Geobacillus thermoleovorans NP54 [Uma Maheswar Rao 2007]
- pullulan + H2O -> D-glucose + maltose (54.4% activity compared to amylose); Paenibacillus sp. SSG-1 [Xu 2018]
- pullulan + H2O -> maltose + maltotriose (product: main products); Saitozyma flava [Wanderley 2004]
- pullulan + H2O -> panose + ?; Thermoanaerobacter thermohydrosulfuricus, Thermoanaerobacter thermohydrosulfuricus E 101-69, Thermoactinomyces vulgaris, Thermoactinomyces vulgaris R-47, Thermomonospora viridis, Alicyclobacillus acidocaldarius [Melasniemi 1987, Sakano 1983, Shimizu 1978, Kindle 1983, Schwermann 1994]
- pullulan + H2O -> panose + ? (0.5% substrate solution, 18.9% activity compared to amylose); Ruminococcus bromii, Ruminococcus bromii ATCC 27255 [Jung 2019]
- pullulan + H2O -> panose + ? (at 72.5% of the activity as compared to amylose. The enzyme is an alpha-amylase with neopullulanase-like activity); Ruminococcus bromii, Ruminococcus bromii ATCC 27255 [Jung 2019]
- pullulan + H2O -> panose + ? (cyclomaltodextrinase activity, hydrolysis of alpha-1,4-glucosidic linkages); Thermoactinomyces vulgaris [Mizuno 2004]
- pullulan + H2O -> panose + ? (no activity); Bacillus sp. (in: Bacteria) [Igarashi 1998]
- pullulan + H2O -> panose + ? (the enzyme can attack some of the (1->6)-alpha-D-glucosidic linkages in partial hydrolyzates of pullulan); Thermoactinomyces vulgaris [Sakano 1982]
- pullulan + H2O -> panose + maltoheptaose (cyclomaltodextrinase activity); Pyrococcus furiosus [Yang 2004]
- raw corn starch + H2O -> ?; Geobacillus sp. K1C [Sudan 2018]
- raw potato starch + H2O -> ?; Geobacillus sp. K1C [Sudan 2018]
- raw rice starch + H2O -> ?; Geobacillus sp. K1C [Sudan 2018]
- raw rice starch + H2O -> ? (recombinant chimeric enzyme mutant); Cryptococcus sp. S-2 [Peng 2018]
- raw rice starch + H2O -> D-glucose + maltose + maltotriose (wild-type enzyme AmyP recombinant chimeric enzyme mutant); uncultured bacterium [Peng 2018]
- raw sago starch + H2O -> ? (high level of activity); Thermobifida fusca, Thermobifida fusca NTU22 [Yang 2010a, Yang 2010b]
- raw soluble starch + H2O -> ? (22% activity compared to gelatinized soluble starch); Geobacillus sp. 4j [Jiang 2015]
- raw starch + H2O -> ?; Bacillus sp. (in: Bacteria), Bacillus sp. (in: Bacteria) TS-23, Geobacillus thermoleovorans, Bacillus acidicola, Bacillus amyloliquefaciens, Bacillus amyloliquefaciens BH072, Geobacillus sp. 4j [Chi 2010, Parashar 2017, Du 2018, Jiang 2016]
- raw starch + H2O -> ? (the fungal enzyme shows high activity on raw starch); Penicillium brevicompactum [Balkan 2010]
- raw starch + H2O -> ? (the recombinant enzyme shows low degradation of raw starch in a concentration-dependent manner); Saccharomycopsis fibuligera [Hostinova 2010]
- raw starch + H2O -> malto-oligosaccharides (isozymes RBSA-1 and BSA-2, raw starch from corn and potato, the latter is preferred); Bacillus subtilis [Mitsuiki 2005]
- raw starch + H2O -> maltooligosaccharides (from potato, corn, rice, and wheat); Bifidobacterium longum [Lee 2016]
- raw starch + H2O -> maltooligosaccharides (raw starch from corn, 20% of activity with soluble starch); Lactobacillus amylovorus [Rodriguez Sanoja 2000]
- raw starch + H2O -> maltose + maltotriose (hydrolyzed raw starch isolated from a jack fruit seed cotyledons, recombinant enzyme can hydrolyze raw jackfruit seed starch up to 52% after 6 h treatment at 30°C); Bacillus licheniformis, Bacillus licheniformis AS08E [Roy 2015]
- raw wheat starch + H2O -> ?; Geobacillus sp. K1C [Sudan 2018]
- rice flour + H2O 48.7% activity compared to soluble starch; products: SH3; Exiguobacterium sp. [Emampour 2015]
- rice starch + H2O -> ? (43% relative enzyme activity compared to reaction with soluble starch as substrate, pH 5.0, 50°C); Bacillus amyloliquefaciens [Gangadharan 2009]
- rice starch + H2O -> ? (boiled starch); Saccharomycopsis fibuligera [Hostinova 2010]
- rice starch + H2O -> maltose + maltotriose (88.2% activity compared to soluble starch); Thermomyces dupontii [Wang 2019]
- rise starch + H2O -> ? (70% activity compared to soluble starch); Aspergillus oryzae [Bhanja Dey 2015]
- soluble maize starch + H2O -> ? (60% activity compared to soluble potato starch); Tepidimonas fonticaldi, Tepidimonas fonticaldi HB23 [Allala 2019]
- soluble potato starch + H2O -> maltopentaose + maltose + maltotriose (best substrate); Tepidimonas fonticaldi, Tepidimonas fonticaldi HB23 [Allala 2019]
- soluble rice starch + H2O -> ? (55% activity compared to soluble potato starch); Tepidimonas fonticaldi [Allala 2019]

References:
[De Mot 1987] De Mot, R.; Verachtert, H. Purification and characterization of extracellular alpha-amylase and glucoamylase from the yeast Candida antarctica CBS 6678 (1987), Eur. J. Biochem., 164, 643-654.
[Melasniemi 1987] Melasniemi, H. Characterization of alpha-amylase and pullulanase activities of Clostridium thermohydrosulfuricum. Evidence for a novel thermostable amylase (1987), Biochem. J., 246, 193-197.
[Jacoboson 2001] Jacoboson, R.L.; Schlein, Y. Phlebotomus papatasi and Leishmania major parasites express alpha-amylase and alpha-glucosidase (2001), Acta Trop., 78, 41-49.
[Ohno 1992] Ohno, N.; Ijuin, T.; Song, S.; Uchiyama, S.; Shinoyama, H.; Ando, A.; Fujii, T. Purification and Properties of Amylases Extracellularly Produced by an Imperfect Fungus, Fusidium sp. BX-1 in a Glycerol Medium. (1992), Biosci. Biotechnol. Biochem., 56, 465-471.
[Beers 1990] Beers, E.P.; Duke, S.H. Characterization of alpha-amylase from shoots and cotyledons of pea (Pisum sativum L.) seedlings (1990), Plant Physiol., 92, 1154-1163.
[Hayashida 1988] Hayashida, S.; Teramoto, Y.; Inoue, T. Production and characterization of raw-potato-starch-digesting alpha-amylase from Bacillus subtilis 65 (1988), Appl. Environ. Microbiol., 54, 1516-1522.
[Kanno 1986] Kanno, M. A Bacillus acidocaldarius alpha-amylase that is highly stable to heat under acidic conditions (1986), Agric. Biol. Chem., 50, 23-31.
[Pierre 1984] Pierre, K.J.; Tung, K.K. alpha-Amylase. UV-method with maltotetraose (1984), Methods Enzym. Anal. , 3rd Ed. (Bergmeyer, H. U. , ed. ), 4, 146-151.
[Sakano 1983] Sakano, Y.; Fukushima, J.; Kobayashi, T. Hydrolysis of alpha-1,4- and alpha-1,6-glucosidic linkages in trisaccharides by the Thermoactinomyces vulgaris alpha-amylase (1983), Agric. Biol. Chem., 47, 2211-2216.
[Sakano 1982] Sakano, Y.; Hiraiwa, S.i.; Fukushima, J.; Kobayashi, T. Enzymatic properties and action pattern of Thermoactinomyces vulgaris alpha-amylase (1982), Agric. Biol. Chem., 46, 1121-1129.
[Shimizu 1978] Shimizu, M.; Kanno, M.; Tamura, M.; Suekane, M. Purification and some properties of a novel alpha-amylase produced by a strain of Thermoactinomyces vulgaris (1978), Agric. Biol. Chem., 42, 1681-1688.
[Kindle 1983] Kindle, K.L. Characterization and production of thermostable alpha-amylase (1983), Appl. Biochem. Biotechnol., 8, 153-170.
[McWethy 1977] McWethy, S.J.; Hartman, P.A. Purification and some properties of an extracellular alpha-amylase from Bacteroides amylophilus (1977), J. Bacteriol., 129, 1537-1544.
[Kato 1975] Kato, K.; Sugimoto, T.; Amemura, A.; Harada, T. A Pseudomonas intracellular amylase with high activity on maltodextrins and cyclodextrins (1975), Biochim. Biophys. Acta, 391, 96-108.
[Conrad 1995] Conrad, B.; Hoang, V.; Polley, A.; Hofemeister, J. Hybrid Bacillus amyloliquefaciens X Bacillus licheniformis alpha-amylases. Construction, properties and sequence determinants (1995), Eur. J. Biochem., 230, 481-490.
[Laderman 1993] Laderman, K.A.; Davis, B.R.; Krutzsch, H.C.; Lewis, M.S.; Griko, Y.V.; Privalov, P.L.; Anfinsen, C.B. The purification and characterization of an extremely thermostable alpha-amylase from the hyperthermophilic archaebacterium Pyrococcus furiosus (1993), J. Biol. Chem., 268, 24394-24401.
[Igarashi 1998] Igarashi, K.; Hatada, Y.; Hagihara, H.; Saeki, K.; Takaiwa, M.; Uemura, T.; Ara, K.; Ozaki, K.; Kawai, S.; Kobayashi, T.; Ito, S. Enzymatic properties of a novel liquefying alpha-amylase from an alkaliphilic Bacillus isolate and entire nucleotide and amino acid sequences (1998), Appl. Environ. Microbiol., 64, 3282-3289.
[Schwermann 1994] Schwermann, B.; Pfau, K.; Liliensiek, B.; Schleyer, M.; Fischer, T.; Bakker, E.P. Purification, properties and structural aspects of a thermoacidophilic alpha-amylase from Alicyclobacillus acidocaldarius ATCC 27009. Insight into acidostability of proteins (1994), Eur. J. Biochem., 226, 981-991.
[Hamilton 1999] Hamilton, L.M.; Kelly, C.T.; Fogarty, W.M. Purification and properties of the raw strach-degrading alpha-amylase of Bacillus sp. IMD 434 (1999), Biotechnol. Lett., 21, 111-115.
[Anindyawati 1998] Anindyawati, T.; Melliawati, R.; Ito, K.; Iizuka, M.; Minamiura, N. Three Different Types of ?-Amylases from Aspergillus awamori KT-11: Their Purifications, Properties, and Specificities. (1998), Biosci. Biotechnol. Biochem., 62, 1351-1357.
[Chang 1995] Chang, C.T.; Tang, M.S.; Lin, C.F. Purification and properties of alpha-amylase from Aspergillus oryzae ATCC 76080 (1995), Biochem. Mol. Biol. Int., 36, 185-193.
[Jensen 1992] Jensen, B.; Olsen, J. Physicochemical properties of a purified alpha-amylase from the thermophilic fungus Thermomyces lanuginosus (1992), Enzyme Microb. Technol., 14, 112-116.
[Oosthuizen 1994] Oosthuizen, V.; Naude, R.J.; Oelofsen, W.; Muramoto, K.; Kamiya, H. Ostrich, pancreatic alpha-amylase: kinetic properties, amino terminal sequence and subsite structure (1994), Int. J. Biochem., 26, 1313-1321.
[Jacobson 2001] Jacobson, R.L.; Schlein, Y.; Eisenberger, C.L. The biological function of sand fly and Leishmania glycosidases (2001), Med. Microbiol. Immunol., 190, 51-55.
[Zoltowska 2001] Zoltowska, K. Purification and characterization of alpha-amylases from the intestine and muscle of Ascaris suum (Nematoda) (2001), Acta Biochim. Pol., 48, 763-774.
[Rodriguez Sanoja 2000] Rodriguez Sanoja, R.; Morlon-Guyot, J.; Jore, J.; Pintado, J.; Juge, N.; Guyot, J.P. Comparative characterization of complete and truncated forms of Lactobacillus amylovorus alpha-amylase and role of the C-terminal direct repeats in raw-starch binding (2000), Appl. Environ. Microbiol., 66, 3350-3356.
[Ramasubbu 2004] Ramasubbu, N.; Sundar, K.; Ragunath, C.; Rafi, M.M. Structural studies of a Phe256Trp mutant of human salivary alpha-amylase: implications for the role of a conserved water molecule in enzyme activity (2004), Arch. Biochem. Biophys., 421, 115-124.
[Rydberg 2002] Rydberg, E.H.; Li, C.; Maurus, R.; Overall, C.M.; Brayer, G.D.; Withers, S.G. Mechanistic analyses of catalysis in human pancreatic alpha-amylase: detailed kinetic and structural studies of mutants of three conserved carboxylic acids (2002), Biochemistry, 41, 4492-4502.
[Mar 2003] Mar, S.S.; Mori, H.; Lee, J.H.; Fukuda, K.; Saburi, W.; Fukuhara, A.; Okuyama, M.; Chiba, S.; Kimura, A. Purification, characterization, and sequence analysis of two alpha-amylase isoforms from azuki bean, Vigna angularis, showing different affinity towards beta-cyclodextrin sepharose (2003), Biosci. Biotechnol. Biochem., 67, 1080-1093.
[Petrova 2000] Petrova, S.D.; Ilieva, S.Z.; Bakalova, N.G.; Atev, A.P.; Bhat, M.K.; Kolev, D.N. Production and characterization of extracellular alpha-amylases from the thermophilic fungus Thermomyces lanuginosus (wild and mutant strains) (2000), Biotechnol. Lett., 22, 1619-1624.
[Wanderley 2004] Wanderley, K.J.; Torres, F.A.; Moraes, L.M.; Ulhoa, C.J. Biochemical characterization of alpha-amylase from the yeast Cryptococcus flavus (2004), FEMS Microbiol. Lett., 231, 165-169.
[Kato 2001] Kato, S.; Ishibashi, M.; Tatsuda, D.; Tokunaga, H.; Tokunaga, M. Efficient expression, purification and characterization of mouse salivary alpha-amylase secreted from methylotrophic yeast, Pichia pastoris (2001), Yeast, 18, 643-655.
[Yang 2004] Yang, S.J.; Lee, H.S.; Park, C.S.; Kim, Y.R.; Moon, T.W.; Park, K.H. Enzymatic analysis of an amylolytic enzyme from the hyperthermophilic archaeon Pyrococcus furiosus reveals its novel catalytic properties as both an alpha-amylase and a cyclodextrin-hydrolyzing enzyme (2004), Appl. Environ. Microbiol., 70, 5988-5995.
[Ballschmiter 2006] Ballschmiter, M.; Fuetterer, O.; Liebl, W. Identification and characterization of a novel intracellular alkaline alpha-amylase from the hyperthermophilic bacterium Thermotoga maritima MSB8 (2006), Appl. Environ. Microbiol., 72, 2206-2211.
[Li 2005] Li, C.; Begum, A.; Numao, S.; Park, K.H.; Withers, S.G.; Brayer, G.D. Acarbose rearrangement mechanism implied by the kinetic and structural analysis of human pancreatic alpha-amylase in complex with analogues and their elongated counterparts (2005), Biochemistry, 44, 3347-3357.
[Mitsuiki 2005] Mitsuiki, S.; Mukae, K.; Sakai, M.; Goto, M.; Hayashida, S.; Furukawa, K. Comparative characterization of raw starch hydrolyzing a-amylases from various Bacillus strains (2005), Enzyme Microb. Technol., 37, 410-416.
[Mizuno 2004] Mizuno, M.; Tonozuka, T.; Uechi, A.; Ohtaki, A.; Ichikawa, K.; Kamitori, S.; Nishikawa, A.; Sakano, Y. The crystal structure of Thermoactinomyces vulgaris R-47 alpha-amylase II (TVA II) complexed with transglycosylated product (2004), Eur. J. Biochem., 271, 2530-2538.
[Tsao 2004] Tsao, C.; Hsu, Y.; Chao, L.; Jiang, S. Purification and characterization of three amylases from viscera of hard clam Meretrix lusoria (2004), Fish. Sci., 70, 174-182.
[Demirkan 2005] Demirkan, E.S.; Mikami, B.; Adachi, M.; Higasa, T.; Utsumi, S. alpha-Amylase from B. amyloliquefaciens: purification, characterization, raw starch degradation and expression in E. coli (2005), Process Biochem., 40, 2629-2636.
[Uma Maheswar Rao 2007] Uma Maheswar Rao, J.L.; Satyanarayana, T. Purification and characterization of a hyperthermostable and high maltogenic alpha-amylase of an extreme thermophile Geobacillus thermoleovorans (2007), Appl. Biochem. Biotechnol., 142, 179-193.
[Champreda 2007] Champreda, V.; Kanokratana, P.; Sriprang, R.; Tanapongpipat, S.; Eurwilaichitr, L. Purification, biochemical characterization, and gene cloning of a new extracellular thermotolerant and glucose tolerant maltooligosaccharide-forming alpha-amylase from an endophytic ascomycete Fusicoccum sp. BCC4124 (2007), Biosci. Biotechnol. Biochem., 71, 2010-2020.
[Kato 2007] Kato, S.; Shimizu-Ibuka, A.; Mura, K.; Takeuchi, A.; Tokue, C.; Arai, S. Molecular cloning and characterization of an alpha-amylase from Pichia burtonii 15-1 (2007), Biosci. Biotechnol. Biochem., 71, 3007-3013.
[Buckow 2007] Buckow, R.; Weiss, U.; Heinz, V.; Knorr, D. Stability and catalytic activity of alpha-amylase from barley malt at different pressure-temperature conditions (2007), Biotechnol. Bioeng., 97, 1-11.
[Tripathi 2007] Tripathi, P.; Lo Leggio, L.; Mansfeld, J.; Ulbrich-Hofmann, R.; Kayastha, A.M. alpha-Amylase from mung beans (Vigna radiata) - correlation of biochemical properties and tertiary structure by homology modelling (2007), Phytochemistry, 68, 1623-1631.
[Gangadharan 2009] Gangadharan, D.; Nampoothiri, K.M.; Sivaramakrishnan, S.; Pandey, A. Biochemical characterization of raw-starch-digesting alpha amylase purified from Bacillus amyloliquefaciens (2009), Appl. Biochem. Biotechnol., 158, 653-662.
[Tee 2009] Tee, B.L.; Kaletunc, G. Immobilization of a thermostable alpha-amylase by covalent binding to an alginate matrix increases high temperature usability (2009), Biotechnol. Prog., 25, 436-445.
[Yuk 2008] Yuk, J.B.; Choi, S.H.; Lee, T.H.; Jang, M.U.; Park, J.M.; Yi, A.R.; Svensson, B.; Kim, T.J. Effects of calcium ion concentration on starch hydrolysis of barley alpha-amylase isozymes (2008), J. Microbiol. Biotechnol., 18, 730-734.
[Tan 2008] Tan, T.C.; Mijts, B.N.; Swaminathan, K.; Patel, B.K.; Divne, C. Crystal structure of the polyextremophilic alpha-amylase AmyB from Halothermothrix orenii: details of a productive enzyme-substrate complex and an N-domain with a role in binding raw starch (2008), J. Mol. Biol., 378, 852-870.
[Ragunath 2008] Ragunath, C.; Manuel, S.G.; Venkataraman, V.; Sait, H.B.; Kasinathan, C.; Ramasubbu, N. Probing the role of aromatic residues at the secondary saccharide-binding sites of human salivary alpha-amylase in substrate hydrolysis and bacterial binding (2008), J. Mol. Biol., 384, 1232-1248.
[Hou 2008] Hou, W.; Li, Y.; Zhang, Q.; Wei, X.; Peng, A.; Chen, L.; Wei, Y. Triterpene acids isolated from Lagerstroemia speciosa leaves as alpha-glucosidase inhibitors (2008), Phytother. Res., 23, 614-618.
[Hmidet 2010] Hmidet, N.; Maalej, H.; Haddar, A.; Nasri, M. A Novel alpha-amylase from Bacillus mojavensis A21: Purification and biochemical characterization (2010), Appl. Biochem. Biotechnol., 162, 1018-1030.
[Mollania 2010] Mollania, N.; Khajeh, K.; Hosseinkhani, S.; Dabirmanesh, B. Purification and characterization of a thermostable phytate resistant alpha-amylase from Geobacillus sp. LH8 (2010), Int. J. Biol. Macromol., 46, 27-36.
[Priyadharshini 2010a] Priyadharshini, R.; Hemalatha, D.; Gunasekaran, P. Role of Val289 residue in the alpha-amylase of Bacillus amyloliquefaciens MTCC 610: An analysis by site directed mutagenesis (2010), J. Microbiol. Biotechnol., 20, 563-568.
[Erban 2009] Erban, T.; Erbanova, M.; Nesvorna, M.; Hubert, J. The importance of starch and sucrose digestion in nutritive biology of synanthropic acaridid mites: alpha-amylases and alpha-glucosidases are suitable targets for inhibitor-based strategies of mite control (2009), Arch. Insect Biochem. Physiol., 71, 139-158.
[Chi 2010] Chi, M.C.; Chen, Y.H.; Wu, T.J.; Lo, H.F.; Lin, L.L. Engineering of a truncated alpha-amylase of Bacillus sp. strain TS-23 for the simultaneous improvement of thermal and oxidative stabilities (2010), J. Biosci. Bioeng., 109, 531-538.
[Yang 2010a] Yang, C.; Huang, Y.; Chen, C.; Wen, C. Expression of Thermobifida fusca thermostable raw starch digesting alpha-amylase in Pichia pastoris and its application in raw sago starch hydrolysis (2010), J. Ind. Microbiol. Biotechnol., 37, 401-406.
[Yang 2010b] Yang, C.H.; Huang, Y.C.; Chen, C.Y.; Wen, C.Y. Heterologous expression of Thermobifida fusca thermostable alpha-amylase in Yarrowia lipolytica and its application in boiling stable resistant sago starch preparation (2010), J. Ind. Microbiol. Biotechnol., 37, 953-960.
[Balkan 2010] Balkan, B.; Ertan, F. The production of a new fungal alpha-amylase degraded the raw starch by means of solid-state fermentation (2010), Prep. Biochem. Biotechnol., 40, 213-228.
[Hostinova 2010] Hostinova, E.; Janecek, S.; Gasperik, J. Gene sequence, bioinformatics and enzymatic characterization of alpha-amylase from Saccharomycopsis fibuligera KZ (2010), Protein J., 29, 355-364.
[Lim 2007] Lim, J.K.; Lee, H.S.; Kim, Y.J.; Bae, S.S.; Jeon, J.H.; Kang, S.G.; Lee, J.H. Critical factors to high thermostability of an alpha-amylase from hyperthermophilic archaeon Thermococcus onnurineus NA1 (2007), J. Microbiol. Biotechnol., 17, 1242-1248.
[Vester 2015] Vester, J.; Glaring, M.; Stougaard, P. An exceptionally cold-adapted alpha-amylase from a metagenomic library of a cold and alkaline environment (2015), Appl. Microbiol. Biotechnol., 99, 717-727.
[Aquino 2003b] Aquino, A.C.; Jorge, J.A.; Terenzi, H.F.; Polizeli, M.L. Studies on a thermostable alpha-amylase from the thermophilic fungus Scytalidium thermophilum (2003), Appl. Microbiol. Biotechnol., 61, 323-328 .
[Kim 2017] Kim, S.M.; Park, H.; Choi, J.I. Cloning and characterization of cold-adapted alpha-amylase from antarctic Arthrobacter agilis (2017), Appl. Biochem. Biotechnol., 181, 1048-1059 .
[Zhou 2018] Zhou, J.; Li, Z.; Zhang, H.; Wu, J.; Ye, X.; Dong, W.; Jiang, M.; Huang, Y.; Cui, Z. Novel maltogenic amylase CoMA from Corallococcus sp. strain EGB catalyzes the conversion of maltooligosaccharides and soluble starch to maltose (2018), Appl. Environ. Microbiol., 84, e00152-18 .
[Peng 2018] Peng, H.; Li, R.; Li, F.; Zhai, L.; Zhang, X.; Xiao, Y.; Gao, Y. Extensive hydrolysis of raw rice starch by a chimeric alpha-amylase engineered with alpha-amylase (AmyP) and a starch-binding domain from Cryptococcus sp. S-2 (2018), Appl. Microbiol. Biotechnol., 102, 743-750 .
[Bhanja Dey 2015] Bhanja Dey, T.; Banerjee, R. Purification, biochemical characterization and application of alpha-amylase produced by Aspergillus oryzae IFO-30103 (2015), Biocatal. Agricult. Biotechnol., 4, 83-90 .
[Parashar 2017] Parashar, D.; Satyanarayana, T. Production of chimeric acidic alpha-amylase by the recombinant Pichia pastoris and its applications (2017), Front. Microbiol., 8, 493 .
[Du 2018] Du, R.; Song, Q.; Zhang, Q.; Zhao, F.; Kim, R.C.; Zhou, Z.; Han, Y. Purification and characterization of novel thermostable and Ca-independent alpha-amylase produced by Bacillus amyloliquefaciens BH072 (2018), Int. J. Biol. Macromol., 115, 1151-1156 .
[Sudan 2018] Sudan, S.K.; Kumar, N.; Kaur, I.; Sahni, G. Production, purification and characterization of raw starch hydrolyzing thermostable acidic alpha-amylase from hot springs, India (2018), Int. J. Biol. Macromol., 117, 831-839 .
[Wang 2019] Wang, Y.C.; Zhao, N.; Ma, J.W.; Liu, J.; Yan, Q.J.; Jiang, Z.Q. High-level expression of a novel alpha-amylase from Thermomyces dupontii in Pichia pastoris and its application in maltose syrup production (2019), Int. J. Biol. Macromol., 127, 683-692 .
[Jung 2019] Jung, J.H.; An, Y.K.; Son, S.Y.; Jeong, S.Y.; Seo, D.H.; Kim, M.K.; Park, C.S. Characterization of a novel extracellular alpha-amylase from Ruminococcus bromii ATCC 27255 with neopullulanase-like activity (2019), Int. J. Biol. Macromol., 130, 605-614 .
[Allala 2019] Allala, F.; Bouacem, K.; Boucherba, N.; Azzouz, Z.; Mechri, S.; Sahnoun, M.; Benallaoua, S.; Hacene, H.; Jaouadi, B.; Bouanane-Darenfed, A. Purification, biochemical, and molecular characterization of a novel extracellular thermostable and alkaline alpha-amylase from Tepidimonas fonticaldi strain HB23 (2019), Int. J. Biol. Macromol., 132, 558-574 .
[Santorelli 2016] Santorelli, M.; Maurelli, L.; Pocsfalvi, G.; Fiume, I.; Squillaci, G.; La Cara, F.; Del Monaco, G.; Morana, A. Isolation and characterisation of a novel alpha-amylase from the extreme haloarchaeon Haloterrigena turkmenica (2016), Int. J. Biol. Macromol., 92, 174-184 .
[Lee 2016] Lee, H.W.; Jeon, H.Y.; Choi, H.J.; Kim, N.R.; Choung, W.J.; Koo, Y.S.; Ko, D.S.; You, S.; Shim, J.H. Characterization and application of BiLA, a psychrophilic alpha-amylase from Bifidobacterium longum (2016), J. Agric. Food Chem., 64, 2709-2718 .
[Roy 2015] Roy, J.K.; Manhar, A.K.; Nath, D.; Mandal, M.; Mukherjee, A.K. Cloning and extracellular expression of a raw starch digesting alpha-amylase (Blamy-I) and its application in bioethanol production from a non-conventional source of starch (2015), J. Basic Microbiol., 55, 1287-1298 .
[Parashar 2016] Parashar, D.; Satyanarayana, T. A chimeric alpha-amylase engineered from Bacillus acidicola and Geobacillus thermoleovorans with improved thermostability and catalytic efficiency (2016), J. Ind. Microbiol. Biotechnol., 43, 473-484 .
[Emampour 2015] Emampour, M.; Noghabi, K.; Zahiri, H. Molecular cloning and biochemical characterization of a novel cold-adapted alpha-amylase with multiple extremozyme characteristics (2015), J. Mol. Catal. B, 111, 79-86 .
[Jiang 2016] Jiang, T.; Huang, M.; He, H.; Lu, J.; Zhou, X.; Cai, M.; Zhang, Y. Bioprocess exploration for thermostable alpha-amylase production of a deep-sea thermophile Geobacillus sp. in high-temperature bioreactor (2016), Prep. Biochem. Biotechnol., 46, 620-627 .
[Jiang 2015] Jiang, T.; Cai, M.; Huang, M.; He, H.; Lu, J.; Zhou, X.; Zhang, Y. Characterization of a thermostable raw-starch hydrolyzing alpha-amylase from deep-sea thermophile Geobacillus sp. (2015), Protein Expr. Purif., 114, 15-22 .
[Xu 2018] Xu, Q.; Cao, Y.; Li, X.; Liu, L.; Qin, S.; Wang, Y.; Cao, Y.; Xu, H.; Qiao, D. Purification and characterization of a novel intracellular alpha-amylase with a wide variety of substrates hydrolysis and transglycosylation activity from Paenibacillus sp. SSG-1 (2018), Protein Expr. Purif., 144, 62-70 .